3-phenylpropanoate degradation in Mycobacterium avium (strain 104)

Class: Aromatic compound metabolism

Member: 3-(3-hydroxy-phenyl)propionate/3-hydroxycinnamic acid hydroxylase, gene mhpA (MAV_0878), UniProt A0QB57, EC 1.14.13.127
  3-(3-hydroxyphenyl)propanoate + NADH + O2 + H(+) = 3-(2,3-dihydroxyphenyl)propanoate + NAD(+) + H2O [RHEA:24785]
  (2E)-3-(3-hydroxyphenyl)prop-2-enoate + NADH + O2 + H(+) = (2E)-3-(2,3-dihydroxyphenyl)prop-2-enoate + NAD(+) + H2O [RHEA:27846]
  Cofactors: FAD
  Evidence for the pathway: by sequence model
